A drug

## Properties
- Formula: C6496H10086N1732O2033S46
- Exact mass: 146358.6241
- Mol weight: 146449.05
- Type: Peptide Monoclonal antibody
- Sequence: (Heavy chain) QVQLVQSGAE VKKPGASVKV SCKGSGYTFT DYAMYWVRQA PGQGLEWIGV IRTYSGDVTY NQKFKDRATM TVDKSISTAY MELSRLRSDD TAVYYCAKSG TVRGFAYWGQ GTLVTVSSAS TKGPSVFPLA PSSKSTSGGT AALGCLVKDY FPEPVTVSWN SGALTSGVHT FPAVLQSSGL YSLSSVVTVP SSSLGTQTYI CNVNHKPSNT KVDKRVEPKS CDKTHTCPPC PAPELLGGPS VFLFPPKPKD TLMISRTPEV TCVVVDVSHE DPEVKFNWYV DGVEVHNAKT KPREEQYNST YRVVSVLTVL HQDWLNGKEY KCKVSNKALP APIEKTISKA KGQPREPQVY TLPPSREEMT KNQVSLTCLV KGFYPSDIAV EWESNGQPEN NYKTTPPVLD SDGSFFLYSK LTVDKSRWQQ GNVFSCSVMH EALHNHYTQK SLSLSPG (Light chain) DIVMTQSPDS LAVSLGERAT INCKSSQSLL NSGNQKNYLT WYQQKPGQPP KLLIYWASTR ESGVPDRFSG SGSGTDFTLT ISSLQAEDVA VYHCQNDYSY PYTFGQGTKL EIKRTVAAPS VFIFPPSDEQ LKSGTASVVC LLNNFYPREA KVQWKVDNAL QSGNSQESVT EQDSKDSTYS LSSTLTLSKA DYEKHKVYAC EVTHQGLSSP VTKSFNRGEC (Disulfide bride: H22-H96, H145-H201, H221-L220, H227-H'227, H230-H'230, H262-H322, H368-H426, H'22-H'96, H'145-H'201, H'221-L'220, H'262-H'322, H'368-H'426, L23-L94, L140-L200, L'23-L'94, L'140-L'200)

## Efficacy
- Antineoplastic

## Targets
- TNFRSF18

## Pathways of the targets
- Cytokine-cytokine receptor interaction (hsa04060)

This drug is Ragifilimab (USAN/INN).
KEGG drug D12165

## Classification
- Target-based classification of drugs > Signaling molecules and receptors > Cytokine receptors > Tumor necrosis factor receptors > TNFRSF18

## Cross-references
- CAS: 2207590-51-8
- PubChem: 497620578
